Organism: Aliivibrio fischeri (strain ATCC 700601 / ES114) (Vibrio fischeri)

Sub-pathway: NAD(+) from deamido-NAD(+) (ammonia route)
Step 1 of 1: NH(3)-dependent NAD(+) synthetase, gene nadE (VF_A0602), UniProt Q5DZX4, EC 6.3.1.5
  deamido-NAD(+) + NH4(+) + ATP = AMP + diphosphate + NAD(+) + H(+) [RHEA:21188]
  Function: Catalyzes the ATP-dependent amidation of deamido-NAD to form NAD. Uses ammonia as a nitrogen source.
  Evidence for the pathway: by sequence model

Pathway: NAD(+) biosynthesis (cofactor biosynthesis) in Aliivibrio fischeri (strain ATCC 700601 / ES114) (Vibrio fischeri).
